LPS lipid A biosynthesis in Rhodopseudomonas palustris (strain HaA2)

Class: Bacterial outer membrane biogenesis

Member: Bifunctional protein GlmU, gene glmU (RPB_2855), UniProt Q2IW53, EC 2.7.7.23, 2.3.1.157
  alpha-D-glucosamine 1-phosphate + acetyl-CoA = N-acetyl-alpha-D-glucosamine 1-phosphate + CoA + H(+) [RHEA:13725]
  N-acetyl-alpha-D-glucosamine 1-phosphate + UTP + H(+) = UDP-N-acetyl-alpha-D-glucosamine + diphosphate [RHEA:13509]
  Cofactors: Mg(2+)
  Location: Cytoplasm
  Function: Catalyzes the last two sequential reactions in the de novo biosynthetic pathway for UDP-N-acetylglucosamine (UDP-GlcNAc). The C-terminal domain catalyzes the transfer of acetyl group from acetyl coenzyme A to glucosamine-1-phosphate (GlcN-1-P) to produce N-acetylglucosamine-1-phosphate (GlcNAc-1-P), which is converted into UDP-GlcNAc by the transfer of uridine 5-monophosphate (from uridine 5-triphosphate), a reaction catalyzed by the N-terminal domain.
  Evidence for the pathway: by sequence model
Member: Lipid-A-disaccharide synthase, gene lpxB (RPB_2815), UniProt Q2IW93, EC 2.4.1.182
  a lipid X + a UDP-2-N,3-O-bis[(3R)-3-hydroxyacyl]-alpha-D-glucosamine = a lipid A disaccharide + UDP + H(+) [RHEA:67828]
  Evidence for the pathway: by sequence model
Member: UDP-3-O-acylglucosamine N-acyltransferase, gene lpxD (RPB_2819), UniProt Q2IW89, EC 2.3.1.191
  a UDP-3-O-[(3R)-3-hydroxyacyl]-alpha-D-glucosamine + a (3R)-hydroxyacyl-[ACP] = a UDP-2-N,3-O-bis[(3R)-3-hydroxyacyl]-alpha-D-glucosamine + holo-[ACP] + H(+) [RHEA:53836]
  Evidence for the pathway: by sequence model
